Decreased testosterone by the fetal Leydig cells, Decreased COUP-TFII stem Leydig cells
Key event 541, AOP-Wiki

Level of organisation: Cellular
Component: process receptor transactivation (GO:0035624), object COUP transcription factor 2 (PR:000011405), action decreased
Component: process abnormal adult Leydig cell differentiation (MP:0013604), action increased

Part of:
- Modulation of Adult Leydig Cell Function Subsequent to Hypermethylation in the Fetal Testis (AOP 74, as key event)